TMEM98-Associated Signaling Pathways
Transmembrane protein TMEM98 as a multifunctional regulator in cancer: from signaling pathways to translational implications. Xiaoling Xu, et al. J Transl Med. 2025;23(NA). PMC12487263, F3

TMEM98-Associated Signaling Pathways. (a) TMEM98 mRNA binds directly to NF90, promoting NF90 stabilisation, while NF90 in turn enhances TMEM98 mRNA stability and expression, constituting a positive feedback loop. (b) TMEM98 destabilizes FRAT2, thereby attenuating FRAT2-dependent amplification of β-catenin signalling and ultimately restricting the nuclear accumulation of β-catenin and its transcriptional activity. (c) Upon PDGF-BB stimulation, TMEM98 activates the AKT pathway, leading to downstream modulation of GSK3β and Cyclin D1. (d) TMEM98 associates with the C-terminus of MYRF, preventing its proteolytic cleavage and thereby limiting the nuclear translocation and transcriptional activity of MYRF. (e) TMEM98 is post-transcriptionally targeted by miR-219-5p, miR-29c-5p, and a miRNA triad comprising miR-103b, miR-877-5p, and miR-29c-5p

Text mining of the figure suggests these Homo sapiens genes: CTNNB1, MYRF, GSK3B, TMEM98, LRP5, FRAT2, CCND1
